Inhibition, Cyclooxygenase activity leads to Reduced, Prostaglandin F2alpha synthesis, ovary
Key event relationship 670, AOP-Wiki
Upstream event: Inhibition, Cyclooxygenase activity
Downstream event: Reduced, Prostaglandin F2alpha synthesis, ovary

Part of:
- Cyclooxygenase inhibition leading to reproductive dysfunction via inhibition of female spawning behavior (AOP 100)